hsa-miR-548an
Mus musculus, miRTarBase

Content: experimentally tested microRNA to target interactions; genes are those of the organism named

Weak evidence from HITS-CLIP聽, PMID 24038734 (1):
- Tnfrsf10b (tumor necrosis factor receptor superfamily, member 10b)
